Ap4A
Type: metabolite

Targets:
P2Y12 receptor [P2RY12] (antagonist; pIC50 6.0; human; PMID 12815166)
P2Y13 receptor [P2RY13] (antagonist; pIC50 6.7; human; PMID 12815166)
P2Y2 receptor [P2RY2] (agonist, full agonist, selective; pEC50 6.1; human; PMID 11711032, 1393282)
P2Y4 receptor [P2ry4] (agonist, partial agonist; pEC50 5.9; rat; PMID 10779375)